EC 7.4.2.14: ABC-type antigen peptide transporter

Class: Translocases (EC 7.-.-.-) > Catalysing the translocation amino acids and peptides (EC 7.4.-.-) > Linked to the hydrolysis of a nucleoside triphosphate (EC 7.4.2.-)
Reaction catalysed:
- a peptide antigen(in) + ATP + H2O = a peptide antigen(out) + ADP + phosphate + H(+)
Rhea reactions: a peptide antigen(in) + ATP + H2O = a peptide antigen(out) + ADP + phosphate + H(+) (RHEA:65972)
Comments:
- An ATP-binding cassette (ABC) type transporter, characterized by the presence of two similar ATP-binding domains/proteins and two integral membrane domains/proteins.
- Does not undergo phosphorylation during the transport process.
- This entry describes vertebrate transporters involved in the transport of antigens from the cytoplasm to the endoplasmic reticulum for association with major histocompatibility complex (MHC) class I molecules.
- The substrates are generated mainly from degradation of cytosolic proteins by the proteasome.
Cofactors recorded on its proteins: Mg(2+) (7)

Swiss-Prot proteins (7 in 4 organisms):
- Gorilla gorilla gorilla (Western lowland gorilla): TAP1 (Q28433)
- Homo sapiens (Human): TAP1 (Q03518), TAP2 (Q03519)
- Mus musculus (Mouse): Tap1 (P21958), Tap2 (P36371)
- Rattus norvegicus (Rat): Tap1 (P36370), Tap2 (P36372)
